Model pathway for genistein-induced ASAH1 transcription in MCF-7 cells
Genistein Stimulates MCF-7 Breast Cancer Cell Growth by Inducing Acid Ceramidase (ASAH1) Gene Expression. Natasha C. Lucki, et al. J Biol Chem. 2011 Jun 3;286(22):19399-19409. PMC3103318, F7

Model pathway for genistein-induced ASAH1 transcription in MCF-7 cells. Genistein (GEN) activates GPR30, which signals through Gαi to activate c-Src and subsequently the MAPK pathway. ERK1/2 activation promotes the phosphorylation of ERα and its recruitment to the ASAH1 promoter. Induction of ASAH1 gene transcription leads to an increase in protein expression and subsequent up-regulation of enzymatic activity, which results in the degradation of ceramide (CER) into sphingosine (SPH) and its phosphorylation into S1P. S1P is exported from cells via ABC transporters ABCC1 and ABCG2 and acts in a paracrine/autocrine matter to activate proliferative signaling cascades by binding to cell-surface S1P receptors (S1PR). Concomitantly, ASAH1 mediates cyclin B2 expression.

Text mining of the figure suggests these Homo sapiens genes: ABCC1, ABCG2, ASAH1, CCNB2, SP1
